MNXR163549: 4-hydroxy-L-tryptophan carboxy-lyase

Reaction: 4-hydroxy-L-tryptophan + H(+) = 4-hydroxytryptamine + CO2
Mass and charge balanced.
Compounds:
- 4-hydroxy-L-tryptophan (MNXM101968; chebi:40072), C11H12N2O3, charge 0, SMILES N[C@@H](CC1=CNC2=C1C(O)=CC=C2)C(=O)O
- H(+) (MNXM1; mnx:PROTON), H, charge 1, SMILES [H+]
- 4-hydroxytryptamine (MNXM1100607; chebi:139069), C10H13N2O, charge 1, SMILES [NH3+]CCC1=CNC2=CC=CC(O)=C12
- CO2 (MNXM13; chebi:16526), CO2, charge 0, SMILES O=C=O
EC numbers: 4.1.1.105 (L-tryptophan decarboxylase)

The same reaction in each source database:
- KEGG R11932 (4-hydroxy-L-tryptophan carboxy-lyase): 4-Hydroxy-L-tryptophan <=> 4-Hydroxytryptamine + CO2
- MetaCyc RXN-19124: 4-hydroxy-L-tryptophan + H+ => 4-hydroxytryptamine + CO2
- ModelSEED rxn44160: H+ + 4-hydroxy-L-tryptophan = CO2 + 4-hydroxytryptamine
